Curated chemical-gene interactions, Comparative Toxicogenomics Database
Organism: Fundulus heteroclitus

The compound results in increased expression of mRNA:
- CFTR (PMID 17038445)

The compound results in increased activity of protein:
- NR3C1 (PMID 17038445)

Interactions in context:
- Mifepristone inhibits the reaction [the compound results in increased expression of CFTR mRNA] (PMID 17038445)

Compound: Hydrocortisone (MeSH D006854)
